Reaction: (Gal)2 (GalNAc)1 (Glc)1 (GlcNAc)1 (LFuc)2 (Cer)1 (MNXM735637) [side 1] = (Gal)2 (GalNAc)1 (Glc)1 (GlcNAc)1 (LFuc)2 (Cer)1 (MNXM735637) [side 2]
Mass and charge balanced. Transport between compartments.
Compounds:
- (Gal)2 (GalNAc)1 (Glc)1 (GlcNAc)1 (LFuc)2 (Cer)1 (MNXM735637; biggM:fucacgalfucgalacglcgalgluside_cho)

The same reaction in each source database:
- BiGG: (Gal)2 (GalNAc)1 (Glc)1 (GlcNAc)1 (LFuc)2 (Cer)1 [model boundary] = (Gal)2 (GalNAc)1 (Glc)1 (GlcNAc)1 (LFuc)2 (Cer)1 [extracellular]
- BiGG: (Gal)2 (GalNAc)1 (Glc)1 (GlcNAc)1 (LFuc)2 (Cer)1 [cytosol] = (Gal)2 (GalNAc)1 (Glc)1 (GlcNAc)1 (LFuc)2 (Cer)1 [extracellular]
- BiGG: (Gal)2 (GalNAc)1 (Glc)1 (GlcNAc)1 (LFuc)2 (Cer)1 [cytosol] = (Gal)2 (GalNAc)1 (Glc)1 (GlcNAc)1 (LFuc)2 (Cer)1 [Golgi]

Names: (Gal)2 (GalNAc)1 (Glc)1 (GlcNAc)1 (LFuc)2 (Cer)1 exchange; Blood group intracellular transport

Source identifiers: BiGG EX_fucacgalfucgalacglcgalgluside_cho_e, BiGG FUCACGALFUCGALACGLCGALGLUSIDEte_cho, BiGG FUCACGALFUCGALACGLCGALGLUSIDEtg_cho
MetaNetX MNXR99679
